RPP38 (Homo sapiens): relations recorded in Comparative Toxicogenomics Database

RPP38 is affected by FR900359 [PMID 37730182]; N(alpha)-methyl-L-tryptophan [PMID 31054353]; alpha phellandrene [PMID 25075043]; benzo[a]pyrene [PMID 27901495]; copper(II) sulfate [PMID 19549813]; formaldehyde [PMID 20655997]; hydrogen peroxide [PMID 20044591]; ivermectin [PMID 32959892]; picoxystrobin [PMID 33512557]; quercetin [PMID 21632981]; ribonucleotide; rotenone [PMID 19013527, 33512557]; trichostatin A [PMID 28542535].